Pathway figure: Early Activation of Rat Skeletal Muscle IL-6/STAT1/STAT3 Dependent Gene Expression in Resistance Exercise Linked to Hypertrophy
Paper: Early Activation of Rat Skeletal Muscle IL-6/STAT1/STAT3 Dependent Gene Expression in Resistance Exercise Linked to Hypertrophy. Gwénaëlle Begue, et al. PLoS One. 2013;8(2):e57141. PMC3579782, F6
Possible Homo sapiens genes, matched automatically to the figure's text: PAX7, IL6, SRF, IGF1, MSTN, MYF5, STAT1, STAT3, JAK1, IL4, STAT2, JAK2, MT-CO2

Caption: 1. In response to increase workload, the SRF mediated IL-6 increasing production leads to satellite cells proliferation and first preferentially activate the JAK1/STAT1/STAT3 pathway leading to the rebuilt of the Pax7(+)/MyoD(−) pool. Like the Notch activity for the maintenance of the Pax7(+) SCs, the mitogen activated protein kinase Erk1/2 cooperates with the JAK1/STAT1/STAT3 pathway to repress early myogenic differentiation. 2. Later, the decreased Notch activity, the activation of the JAK2/STAT2/STAT3 together with multiple pro-differentiating factors (p38, Calcineurin, IGF-1…) activate SCs which loose the Pax7 expression (Pax7(−)/MyoD(+)) and start to differentiate. At this stage, SCs express late MRFs (Myf5, Myogenin) and then fuse to existing myocytes leading to hypertrophy.
